SLURP2 (Homo sapiens): relations recorded in Comparative Toxicogenomics Database

SLURP2 is affected by benzo[a]pyrene [PMID 30157460]; benzo[e]pyrene [PMID 30157460]; methapyrilene [PMID 30157460].